Target: HHIPL2
Organism: Homo sapiens
Identifier: Q6UWX4
Protein name: HHIP-like protein 2

Regulation collected from pathway and interaction resources:
1. AR (Androgen receptor) regulates transcription of HHIPL2 [HTRIdb; PMID 20610535]
2. Binding partners, no direction known: ALOX5 [HINT, InnateDB, IntAct; PMID 25910212, 25416956]

Intercellular roles and location: ecm, intracellular, secreted